FNBP1L: innate immunity interactions
Curated in InnateDB. Organism: Homo sapiens.

- ATG3 interacts with FNBP1L (physical association). anti tag coimmunoprecipitation, epithelial cell, embryonic kidney cell line, PMID 19342671; affinity chromatography technology, PMID 19342671